Organism: Escherichia coli K-12 MG1655
EC: 2.7.1.-
Location: Cell membrane; Single-pass membrane protein (Potential)
General function: Carbohydrate transport and metabolism
Specific function: The phosphoenolpyruvate-dependent sugar phosphotransferase system (sugar PTS), a major carbohydrate active -transport system, catalyzes the phosphorylation of incoming sugar substrates concomitantly with their translocation across the cell membrane

## Reactions
Protein EIIB N(pi)-phospho-L-histidine/cysteine + Sucrose => protein EIIB + sugar phosphate (PMID 22102590)

## Metabolites
Sucrose

## Gene Ontology
Component: cell part; membrane
Function: carbohydrate transmembrane transporter activity; cation transmembrane transporter activity; cation:sugar symporter activity; ion transmembrane transporter activity; protein-N(PI)-phosphohistidine-sugar phosphotransferase activity; solute:cation symporter activity; substrate-specific transmembrane transporter activity; sugar:hydrogen symporter activity; transmembrane transporter activity; transporter activity
Process: carbohydrate transport; establishment of localization; phosphoenolpyruvate-dependent sugar phosphotransferase system; transport

## References
PMID 9278503, PMID 7686882, PMID 16738553, PMID 8019415

Protein: Phosphotransferase enzyme IIB component glvB (glvB, b3682, UniProt P69789); also called PTS system EIIB component